Organism: Homo sapiens
Source: CORUM
Cell line: Hepatic stellate cells
Purification: anti bait coimmunoprecipitation
Reference: PMID 35344222

Subunits (2):
- LRP5 (LDL receptor related protein 5): Low-density lipoprotein receptor-related protein 5
- PCSK9 (proprotein convertase subtilisin/kexin type 9): Proprotein convertase subtilisin/kexin type 9

Complex: LRP5-PCSK9 complex
The LRP5-PCSK9 complex is formed in liver-specific fat-storing stellate cells but not in structural HepG2 cells (PMID: 35344222). LRP5 also forms a complex with PCSK9 in lipid-loaded macrophages. The LRP5-PCSK9 complex up-regulates TLR4/NFkappaB signaling to favor macrophage inflammation (PMID: 32991689).
Functions: regulation of low-density lipoprotein particle clearance; regulation of toll-like receptor 4 signaling pathway; cholesterol homeostasis; lipid import into cell
